# G protein-coupled receptor 26
KEGG ortholog K08411
Symbol: GPR26

Genes in model organisms
* Homo sapiens (human): GPR26
* Rattus norvegicus (rat): Gpr26
